Organism: Rhodopseudomonas palustris (strain BisA53)

Sub-pathway: D-ribose 5-phosphate from D-ribulose 5-phosphate (non-oxidative stage)
Step 1 of 1: Ribose-5-phosphate isomerase A, gene rpiA (RPE_1987), UniProt Q07Q53, EC 5.3.1.6
  aldehydo-D-ribose 5-phosphate = D-ribulose 5-phosphate [RHEA:14657]
  Evidence for the pathway: by sequence model

Pathway: pentose phosphate pathway (carbohydrate degradation) in Rhodopseudomonas palustris (strain BisA53).
